Unraveling Mechanisms Regulating Systemic Iron Homeostasis
Unraveling Mechanisms Regulating Systemic Iron Homeostasis. Karin E. Finberg. Hematology Am Soc Hematol Educ Program. ;2011:532-537. PMC3648641, F1

Binding of BMP6 to receptors (BMPRs) at the hepatocyte plasma membrane results in phosphorylation (P) of receptor-associated SMAD proteins (R-SMADs), which complex with the common mediator SMAD4. This SMAD4 complex translocates to the nucleus to bind specific regulatory elements in the promoter of the hepcidin gene, increasing hepcidin transcription. The GPI-linked protein HJV acts as a BMP co-receptor that promotes hepcidin signaling through this pathway. Neogenin may interact with HJV and enhance BMP signaling. In contrast, the transmembrane serine protease TMPRSS6 inhibits hepcidin signaling through the BMP pathway by cleaving HJV from the plasma membrane. Hepatic BMP6 production increases in response to chronic iron loading, suggesting an autocrine or paracrine mechanism for regulating hepcidin synthesis to limit the progression of systemic iron loading. Binding of holo-transferrin (HoloTf) to TFR1 displaces HFE, which may interact with TFR2 to promote hepcidin expression. While evidence suggests that HFE modulates hepcidin signaling through the BMP pathway, how HFE and its interactions with TFR1 and TFR2 may relate functionally to the BMP pathway is not yet known.

Possible Homo sapiens genes, matched automatically to the figure's text: TMPRSS6, HJV, BMP6, HFE, TFR2, SMAD4
